MNXR183206: reaction in the MetaNetX namespace

Reaction: UDP-N-acetyl-alpha-D-galactosamine + (Gal)1(GalNAc)1(GlcNAc)1(Ser/Thr)1 = UDP + (Gal)1(GalNAc)2(GlcNAc)1(Ser/Thr)1
Not balanced or not checked.
Compounds:
- UDP-N-acetyl-alpha-D-galactosamine (MNXM1100890; chebi:67138), C17H25N3O17P2, charge -2, SMILES CC(=O)N[C@H]1[C@@H](OP(=O)([O-])OP(=O)([O-])OC[C@H]2O[C@@H](N3C=CC(=O)NC3=O)[C@H](O)[C@@H]2O)O[C@H](CO)[C@H](O)[C@@H]1O
- (Gal)1(GalNAc)1(GlcNAc)1(Ser/Thr)1 (MNXM173989; seedM:cpd21521)
- UDP (MNXM1102128; chebi:58223), C9H11N2O12P2, charge -3, SMILES O=C1C=CN([C@@H]2O[C@H](COP(=O)([O-])OP(=O)([O-])[O-])[C@@H](O)[C@H]2O)C(=O)N1
- (Gal)1(GalNAc)2(GlcNAc)1(Ser/Thr)1 (MNXM173993; seedM:cpd21715)

The same reaction in each source database:
- ModelSEED rxn39833: UDP-N-acetyl-D-galactosamine + (Gal)1(GalNAc)1(GlcNAc)1(Ser/Thr)1 = UDP + (Gal)1(GalNAc)2(GlcNAc)1(Ser/Thr)1
